Reaction: N-glycoloylneuraminate + beta-D-Galactosyl-1,4-beta-D-glucosylceramide = (N-Glycolylneuraminyl)-D-galactosyl-D-glucosylceramide + H2O
Not balanced or not checked.

The same reaction in each source database:
- SABIO-RK: H2O + (N-Glycolylneuraminyl)-D-galactosyl-D-glucosylceramide = beta-D-Galactosyl-1,4-beta-D-glucosylceramide + N-Glycoloyl-neuraminate

Names: exo-alpha-sialidase
EC numbers: 3.2.1.18 (exo-alpha-sialidase)
Source identifiers: SABIO-RK 13526
MetaNetX MNXR132105
